SCO1489 regulon
Streptomyces coelicolor A3(2), Abasy Atlas

Activated targets (2):
- SCO4034, RNA polymerase sigma factor: weak evidence
- SCO4002, secreted protein: weak evidence

Repressed targets (10):
- SCO2817: strong evidence
- SCO1489, DNA-binding protein: strong evidence
- SCO3323, RNA polymerase sigma factor: strong evidence
- sigH (SCO5243), RNA polymerase sigma factor: strong evidence
- SCO2792, AraC family transcription regulator: strong evidence
- whiG (SCO5621), RNA polymerase sigma factor WhiG: strong evidence
- SCO7337: strong evidence
- SCOt24: strong evidence
- ftsZ (SCO2082): strong evidence
- sti1 (SCO0762): strong evidence

Targets with both effects (1):
- SCO3328, hypothetical protein: strong evidence

Targets with no stated sign (1):
- prsH (SCO5244), anti-sigma factor: weak evidence
